Organism: Bacillus cereus (strain ZK / E33L)

Sub-pathway: L-leucine from 3-methyl-2-oxobutanoate
Step 1 of 4: 2-isopropylmalate synthase, gene leuA (BCE33L1285), UniProt Q63DX8, EC 2.3.3.13
  3-methyl-2-oxobutanoate + acetyl-CoA + H2O = (2S)-2-isopropylmalate + CoA + H(+) [RHEA:21524]
  Cofactors: Mn(2+)
  Location: Cytoplasm
  Function: Catalyzes the condensation of the acetyl group of acetyl-CoA with 3-methyl-2-oxobutanoate (2-ketoisovalerate) to form 3-carboxy-3-hydroxy-4-methylpentanoate (2-isopropylmalate).
  Evidence for the pathway: by sequence model
Step 2 of 4: 3-isopropylmalate dehydratase large subunit, gene leuC (BCE33L1287), UniProt Q63DX6, EC 4.2.1.33
  (2R,3S)-3-isopropylmalate = (2S)-2-isopropylmalate [RHEA:32287]
  Cofactors: [4Fe-4S] cluster
  Function: Catalyzes the isomerization between 2-isopropylmalate and 3-isopropylmalate, via the formation of 2-isopropylmaleate.
  Evidence for the pathway: by sequence model
Step 2 of 4: 3-isopropylmalate dehydratase small subunit, gene leuD (BCE33L1288), UniProt Q63DX5, EC 4.2.1.33
  (2R,3S)-3-isopropylmalate = (2S)-2-isopropylmalate [RHEA:32287]
  Evidence for the pathway: by sequence model
Step 3 of 4: 3-isopropylmalate dehydrogenase, gene leuB (BCE33L1286), UniProt Q63DX7, EC 1.1.1.85
  (2R,3S)-3-isopropylmalate + NAD(+) = 4-methyl-2-oxopentanoate + CO2 + NADH [RHEA:32271]
  Cofactors: Mg(2+), Mn(2+)
  Location: Cytoplasm
  Evidence for the pathway: by sequence model

Pathway: L-leucine biosynthesis (amino-acid biosynthesis) in Bacillus cereus (strain ZK / E33L).
